Organism: Pseudomonadaceae
Source: RegPrecise 3
Regulator type: Transcription factor
Regulation mode: repressor
Genomes: Azotobacter vinelandii AvOP (1 genes); Pseudomonas fluorescens Pf-5 (2 genes); Pseudomonas syringae pv. tomato str. DC3000 (1 genes)
Most common sites: TTATGTCAGCGCTAACATGC, CTTTGTTAGCGCTAACATCG, CGATGTTAGCGCTAACAAAG, CGTTGTTAGCGCTAACATCG

Regulated gene orthologs, most conserved first:
- PFL_0254 (Transcriptional regulator, LacI family): 3 of 3 genomes (Avin_21780, PFL_0254, PSPTO0347)
- omp (Hypothetical sugar outer membrane transporter, TonB-dependent): 1 of 3 genomes (PFL_0255)

Regulog: PFL_0254 - Pseudomonadaceae
Biological process: Sugar utilization
Regulator family: LacI
